3alpha,7alpha-dihydroxy-24-oxo-5beta-cholestanoyl CoA (cpd22729) in ModelSEED biochemistry

formula C48H74N7O20P3S, charge -4, mass 1197.0; SMILES C[C@H](C(=O)CC[C@@H](C)[C@H]1CC[C@H]2[C@@H]3[C@H](O)C[C@@H]4C[C@H](O)CC[C@]4(C)[C@H]3CC[C@]12C)C(=O)SCCNC(=O)CCNC(=O)[C@H](O)C(C)(C)COP(=O)([O-])OP(=O)([O-])OC[C@H]1O[C@@H](n2cnc3c(N)ncnc32)[C@H](O)[C@@H]1OP(=O)([O-])[O-]; InChIKey QWTJBRPOHKIMDT-QRIWBPLKSA-J

MetaCyc CPD-10591

Formed in:
- NAD + (24R,25R)-3alpha,7alpha,24-trihydroxy-5beta-cholestanoyl CoA <=> NADH + H+ + 3alpha,7alpha-dihydroxy-24-oxo-5beta-cholestanoyl CoA (rxn25887)
Consumed in:
- CoA + 3alpha,7alpha-dihydroxy-24-oxo-5beta-cholestanoyl CoA <=> Propionyl-CoA + Chenodeoxycholoyl-CoA (rxn25889, EC 2.3.1.176)